Curated chemical-gene interactions, Comparative Toxicogenomics Database
Organism: Mus musculus

The compound results in increased expression of protein:
- Hmox1 (PMID 35285579)

Interactions in context:
- the compound inhibits the reaction [Particulate Matter results in increased expression of IL18 protein] (PMID 35285579)
- the compound inhibits the reaction [Particulate Matter results in increased expression of IL1B protein] (PMID 35285579)
- the compound inhibits the reaction [Particulate Matter results in increased expression of IL6 protein] (PMID 35285579)
- the compound results in increased expression of and affects the localization of NFE2L2 protein (PMID 35285579)
- the compound inhibits the reaction [Particulate Matter results in increased phosphorylation of NFKBIA protein] (PMID 35285579)
- the compound inhibits the reaction [Particulate Matter results in increased expression of RELA protein] (PMID 35285579)
- the compound inhibits the reaction [Particulate Matter results in increased expression of RELA protein modified form] (PMID 35285579)
- the compound inhibits the reaction [Particulate Matter results in increased expression of TNF protein] (PMID 35285579)

Effects on cell and tissue processes:
- the compound inhibits the reaction [Particulate Matter results in increased glutathione metabolic process], in Heart (PMID 35285579)
- the compound inhibits the reaction [[Particulate Matter results in increased glutathione metabolic process] which results in decreased abundance of Glutathione], in Heart (PMID 35285579)
- the compound inhibits the reaction [Particulate Matter results in increased lipid oxidation], in Heart (PMID 35285579)
- the compound inhibits the reaction [[Particulate Matter results in increased lipid oxidation] which results in increased abundance of Malondialdehyde], in Heart (PMID 35285579)
- the compound inhibits the reaction [Particulate Matter results in increased negative regulation of mitochondrion organization], in Heart, Myocytes, Cardiac, Mitochondria (PMID 35285579)
- the compound inhibits the reaction [Particulate Matter results in increased positive regulation of protein localization to nucleus], in Heart (PMID 35285579)
- the compound inhibits the reaction [[Particulate Matter results in increased positive regulation of protein localization to nucleus] which affects the localization of RELA protein modified form], in Heart (PMID 35285579)
- the compound results in increased protein localization to nucleus, in Heart (PMID 35285579)
- [the compound results in increased protein localization to nucleus] which affects the localization of NFE2L2 protein, in Heart (PMID 35285579)

Compound: undecan-2-one (MeSH C526928)
